MNXR120790: reaction in the MetaNetX namespace

Reaction: CO2 (MNXM13) + C34-phenolphthiodiolenone A (MNXM164638) = C35-phenolcarboxyphthiodiolenone (MNXM164641) + H(+) (MNXM1)
Mass and charge balanced.
EC numbers: 4.1.1.M4

The same reaction in each source database:
- MetaCyc RXN-17262: C35-phenolcarboxyphthiodiolenone + H+ => C34-phenolphthiodiolenone A + CO2
- ModelSEED rxn42098: H+ + (4E)-9,11-dihydroxy-27-(4-hydroxyphenyl)-2,4-dimethyl-3-oxoheptacos-4-enoate = CO2 + (4E,9R,11R)-9,11-dihydroxy-27-(4-hydroxyphenyl)-4-methylheptacos-4-en-3-one
